Pathway figure: The identification of dihydroxy lipid phosphates as high-affinity substrates for the sEH phosphatase domain suggests the existence of a novel branch to the polyunsaturated fatty acid metabolic cascade emanating from P450-dependent epoxidation
Paper: The soluble epoxide hydrolase encoded by EPXH2 is a bifunctional enzyme with novel lipid phosphate phosphatase activity. John W. Newman, et al. Proc Natl Acad Sci U S A. 2003 Feb 18;100(4):1558-1563. PMC149871, F4
Text mining of the figure suggests these Homo sapiens genes: PPIG, CYP17A1, CYP19A1, CYP20A1, CYP21A2, CYP24A1, CYP39A1, TBXAS1, CYP46A1, CYP51A1, CYP1A1, CYP1A2, CYP1B1, CYP11A1, CYP11B1, CYP11B2, CYP2A13, CYP2A6, CYP2A7, CYP2B6, CYP2C18, CYP2C19, CYP2C8, CYP2C9, CYP2D6, CYP2D7, CYP2E1, CYP2F1, CYP2J2, CYP2R1, CYP2S1, CYP2U1, CYP2W1, CYP26A1, CYP26B1, CYP26C1, CYP27A1, CYP27B1, CYP27C1, CYP3A4, CYP3A43, CYP3A5, CYP3A7, CYP4A11, CYP4A22, CYP4B1, CYP4F11, CYP4F12, CYP4F2, CYP4F22, CYP4F3, CYP4F8, CYP4V2, CYP4X1, CYP4Z1, CYP7A1, CYP7B1, CYP8B1, PTGIS, EPHX2, UGT1A10, UGT1A8, UGT1A7, UGT1A6, UGT1A5, UGT1A9, UGT1A4, UGT1A1, UGT1A3

Caption: The identification of dihydroxy lipid phosphates as high-affinity substrates for the sEH phosphatase domain suggests the existence of a novel branch to the polyunsaturated fatty acid metabolic cascade emanating from P450-dependent epoxidation. The physiological implications of this expanded pathway are as yet unknown.
